L-ascorbate degradation IV

5 reactions in ModelSEED biochemistry, ordered through shared intermediates.

1. L-Idonate:NAD oxidoreductase (rxn03953): NAD + L-Idonate <=> NADH + H+ + 5-Dehydrogluconate. EC 1.1.1.264, 1.1.1.366; dG'0 6.4 +/- 0.3 kcal/mol (eQuilibrator)
2. RXN-12109.c (rxn22395): 5-Dehydrogluconate <=> Glycolaldehyde + L-threo-tetruronate. dG'0 3.8 +/- 0.4 kcal/mol (eQuilibrator)
3. RXN-12110.c (rxn22396): L-threo-tetruronate => Tartrate. dG'0 -52.7 +/- 1.3 kcal/mol (Group contribution)
4. L-idonate:NADP+ 2-oxidoreductase (rxn14148): NADP + L-Idonate <=> NADPH + H+ + L-Sorbosonate. dG'0 3.4 +/- 0.7 kcal/mol (openTECR)
5. RXN-12108.c (rxn22394): H2O + L-Ascorbate <=> L-Sorbosonate

Classes: L-Ascorbate Degradation; Carboxylate Degradation; Degradation/Utilization/Assimilation